Efr3b, Rab10, Dnm1, Bin1 mouse PMID:37042948
GO-CAM causal activity model. Organism: Mus musculus.
Gene products: Bin1, Dnm1, Ehbp1l1, Rab10

Activities:
1. activity of Ehbp1l1 [PMID 37042948]
   occurs in: erythroblast [PMID 37042948]
   is causally upstream of or within enucleation [PMID 37042948]
2. activity of Ehbp1l1 [PMID 37042948]
   occurs in: erythroblast [PMID 37042948]
   is causally upstream of or within nucleus localization [PMID 37042948]
3. activity of Rab10 [PMID 37042948]
   occurs in: erythroblast [PMID 37042948]
   is causally upstream of or within enucleation [PMID 37042948]
4. activity of Bin1 [PMID 37042948]
   occurs in: erythroblast [PMID 37042948]
   is causally upstream of or within enucleation [PMID 37042948]
5. activity of Dnm1 [PMID 37042948]
   occurs in: erythroblast [PMID 37042948]
   is causally upstream of or within enucleation [PMID 37042948]
6. activity of Ehbp1l1 [PMID 37042948]
   occurs in: erythrocyte [PMID 37042948]
   is causally upstream of or within cell morphogenesis [PMID 37042948]
7. activity of Ehbp1l1 [PMID 37042948]
   occurs in: cell of skeletal muscle [PMID 37042948]
   is causally upstream of or within mitochondrion localization [PMID 37042948]
8. activity of Ehbp1l1 [PMID 37042948]
   occurs in: epithelial cell [PMID 37042948]
   is causally upstream of or within establishment or maintenance of cell polarity [PMID 37042948]
9. activity of Ehbp1l1 [PMID 37042948]
   is causally upstream of or within erythrocyte differentiation [PMID 37042948]
10. activity of Ehbp1l1 [PMID 37042948]
   is causally upstream of or within post-embryonic development [PMID 37042948] (postnatal anemic lethality in Ehbp1l1−/− mice)
11. activity of Ehbp1l1 [PMID 37042948]
   is causally upstream of or within establishment or maintenance of cell polarity [PMID 37042948]
12. protein binding, enabled by Ehbp1l1 [PMID 37042948]
13. protein binding, enabled by Dnm1 [PMID 37042948]
14. protein binding, enabled by Bin1 [PMID 37042948]
15. protein binding, enabled by Rab10 [PMID 37042948]